Uridine Triphosphate
Canis lupus familiaris, Comparative Toxicogenomics Database, MeSH D014544

Uridine Triphosphate results in increased activity of protein:
- P2RY2 (PMID 10604969)

Interactions in context:
- pyridoxal phosphate-6-azophenyl-2',4'-disulfonic acid inhibits the reaction [[Uridine Triphosphate results in increased activity of P2RY2 protein] which results in increased abundance of Arachidonic Acid] (PMID 10604969)
- pyridoxal phosphate-6-azophenyl-2',4'-disulfonic acid inhibits the reaction [[Uridine Triphosphate results in increased activity of P2RY2 protein] which results in increased abundance of Cyclic AMP] (PMID 10604969)
- [Uridine Triphosphate results in increased activity of P2RY2 protein] which results in increased abundance of Arachidonic Acid (PMID 10604969)
- [Uridine Triphosphate results in increased activity of P2RY2 protein] which results in increased abundance of Cyclic AMP (PMID 10604969)

Effects on cell and tissue processes:
- Uridine Triphosphate inhibits the reaction [Potassium Chloride results in increased vasoconstriction], in Coronary Vessels, Arteries (PMID 9369346)
- Uridine Triphosphate results in increased vasoconstriction, in Coronary Vessels, Arteries (PMID 9369346)
